Reaction: cyclo-Dopa-glucuronylglucoside + Betalamic acid <=> Amaranthin + H2O
KEGG reaction R08818

Equation:
cyclo-Dopa-glucuronylglucoside + Betalamic acid <=> Amaranthin + H2O

Compounds:
  H2O (C00001, H2O)
  Amaranthin (C08537, C30H34N2O19)
  Betalamic acid (C08538, C9H9NO5)
  cyclo-Dopa-glucuronylglucoside (C17752, C21H27NO15)

Substrate-product pairs:
  Amaranthin / cyclo-Dopa-glucuronylglucoside (RC02350)
  Amaranthin / Betalamic acid (RC02351)

Pathways:
  Betalain biosynthesis (map00965)
  Biosynthesis of secondary metabolites (map01110)

Comment:
  spontaneous

References:
  Sasaki N et al. Amaranthin in feather cockscombs is synthesized via glucuronylation at the cyclo-DOPA glucoside step in the betacyanin biosynthetic pathway. J Plant Res 118:439-42 (2005) PMID:16247652
